A human gene variant entry

[Variations]
mutations; OmimVar: 118507

[Networks]
Neuroactive ligand signaling (nt06544)

[Diseases]
Nocturnal frontal lobe epilepsy (H00807)

This variant is CHRNB2 gain-of-function mutation.
KEGG variant 1141v1, Homo sapiens
Type: Gain of function
Gene: CHRNB2  neuronal acetylcholine receptor subunit beta-2 precursor

[References]
Hoda JC et al. Pleiotropic functional effects of the first epilepsy-associated mutation in the human CHRNA2 gene. FEBS Lett 583:1599-604 (2009) doi:10.1016/j.febslet.2009.04.024
Di Resta C et al. Effect of carbamazepine and oxcarbazepine on wild-type and mutant neuronal nicotinic acetylcholine receptors linked to nocturnal frontal lobe epilepsy. Eur J Pharmacol 643:13-20 (2010) doi:10.1016/j.ejphar.2010.05.063
